Siglecg (MGI:MGI:2443630)
Organism: Mus musculus
Type: Gene Ontology causal activity model

Annotated activities:
- Siglecg acts causally upstream of or within hematopoietic progenitor cell differentiation [mutant phenotype: PMID 24029230]